Automatic matches of the figure's words to Homo sapiens gene names (unchecked): CDH1, APC, LRP5, LRP6
Automatic matches of the figure's words to Mus musculus gene names (unchecked): Cdh1, Apc, Lrp5, Lrp6

Caption: Interaction between Wnt/β-catenin signaling pathway and HCV core protein. HCV core protein increases the expression of Fzd and LRP5/6, decreases the expression of sFRPs and Dickkopf and suppresses the E-cadherin gene promoter. The components shown are explained in more detail in the text. sFRPs: Secreted Frizzled-related proteins; WIF: Wnt inhibitory factor; DKK: Dickkopf WNT signaling pathway inhibitor; LRP5/6: Low-density-lipoprotein-related protein 5/6; Fzd: Frizzled; CDH1: E-cadherin; DVL: Dishevelled segment polarity protein; GSK3: Glycogen synthase kinase 3; CK1: Casein kinase 1; UB: Ubiquitin protein; APC: Adenomatous polyposis coli; TCF/LEF: Transcription factor/lymphoid enhancer-binding factor.
Paper: Hepatitis C virus core protein modulates several signaling pathways involved in hepatocellular carcinoma. Shahab Mahmoudvand, et al. World J Gastroenterol. 2019 Jan 7;25(1):42-58. PMC6328967, F4
Pathway figure: Interaction between Wnt/Beta-catenin signaling pathway and HCV core protein
